UBA7
Organism: Homo sapiens
Identifier: P41226
Protein name: Ubiquitin-like modifier-activating enzyme 7

Regulation collected from pathway and interaction resources:
1. PML (Protein PML) represses transcription of UBA7 [TRRUST; PMID 11891284]
2. hsa-miR-455-5p targets the mRNA of UBA7 [miRTarBase; PMID 27235675]
3. Binding partners, no direction known: ISG15 [BioGRID, DIP, HINT, HPRD, HuRI, InnateDB, IntAct, Lit-BM-17, SPIKE; PMID 14976209, 17597759, 18356159, 20975683, 33961781, 34599178, 37553340, 38042859, 16169070, 16009940, 16189514, 25416956, 32296183, 16884686, 22693631]

Intercellular roles and location: intracellular, transmembrane